A drug

Efficacy:
* Diagnostic aid, Radioactive agent

Name of this drug: Cyanocobalamin Co 57 (USP)
KEGG drug D03615
Also called: Cyanocobalamin (57Co) (INN); Rubratope-57 (TN)

Classification:
* Anatomical Therapeutic Chemical (ATC) classification > V VARIOUS > V09 DIAGNOSTIC RADIOPHARMACEUTICALS > V09X OTHER DIAGNOSTIC RADIOPHARMACEUTICALS > V09XX Various diagnostic radiopharmaceuticals > V09XX01 Cobalt (57Co) cyanocobalamine

Comment:
* Diagnostic aid (pernicious anemia)
* ATC code: V09XX01

Cross-references:
* CAS: 13115-03-2
* PubChem: 17397721
